MNXR195769: 5-pyridoxate,NADPH:oxygen oxidoreductase (ring-opening)

Reaction: 2-(Hydroxymethyl)-3-(acetamidomethylene)succinate + NADP(+) = 2 H(+) + 5-pyridoxate + O2 + NADPH
Mass and charge balanced.
Compounds:
- 2-(Hydroxymethyl)-3-(acetamidomethylene)succinate (MNXM1371406; keggC:C04690), C8H11NO6, charge 0, SMILES CC(=O)N/C=C(\C(=O)O)C(CO)C(=O)O
- NADP(+) (MNXM5; chebi:58349), C21H25N7O17P3, charge -3, SMILES NC(=O)C1=CC=C[N+]([C@@H]2O[C@H](COP(=O)([O-])OP(=O)([O-])OC[C@H]3O[C@@H](N4C=NC5=C4N=CN=C5N)[C@H](OP(=O)([O-])[O-])[C@@H]3O)[C@@H](O)[C@H]2O)=C1
- H(+) (MNXM1; mnx:PROTON), H, charge 1, SMILES [H+]
- 5-pyridoxate (MNXM3190; chebi:30960), C8H8NO4, charge -1, SMILES CC1=NC=C(C(=O)[O-])C(CO)=C1O
- O2 (MNXM735438; chebi:15379), O2, charge 0, SMILES O=O
- NADPH (MNXM738702; chebi:57783), C21H26N7O17P3, charge -4, SMILES NC(=O)C1=CN([C@@H]2O[C@H](COP(=O)([O-])OP(=O)([O-])OC[C@H]3O[C@@H](N4C=NC5=C4N=CN=C5N)[C@H](OP(=O)([O-])[O-])[C@@H]3O)[C@@H](O)[C@H]2O)C=CC1
EC numbers: 1.14.12.5 (Transferred entry: 1.14.13.241); 1.14.13.241 (5-pyridoxate monooxygenase)

The same reaction in each source database:
- KEGG R04570 (5-pyridoxate,NADPH:oxygen oxidoreductase (ring-opening)): 3-Hydroxy-4-hydroxymethyl-2-methylpyridine-5-carboxylate + Oxygen + NADPH + H+ <=> 2-(Hydroxymethyl)-3-(acetamidomethylene)succinate + NADP+
- MetaCyc 5-PYRIDOXATE-DIOXYGENASE-RXN: 5-pyridoxate + dioxygen + NADPH => 2-(hydroxymethyl)-3-(acetamidomethylene)succinate + NADP+
- ModelSEED rxn03139 (5-pyridoxate,NADPH:oxygen oxidoreductase (decyclizing); 5-pyridoxate dioxygenase; 5-pyridoxate oxidase; R04570): NADPH + O2 + 5-Pyridoxate = NADP + 2-(Acetamidomethylene)-3-(hydroxymethyl)succinate
